An enzyme class
Reactions measured:
- Acceptor + 3-Oxosteroid <-> Reduced acceptor + 3-Oxo-delta1-steroid
- 2,6-Dichloroindophenol + 5alpha-Androstane-17beta-ol-3-one <-> Reduced 2,6-dichlorophenolindophenol + 5alpha-Androst-1-en-17beta-ol-3-one
- 2,6-Dichloroindophenol + 5alpha-Androstane-3,17-dione <-> Reduced 2,6-dichlorophenolindophenol + 5alpha-Androst-1-ene-3,17-dione
- 2,6-Dichloroindophenol + Androst-4-ene-3,17-dione <-> Reduced 2,6-dichlorophenolindophenol + 1,4-Androstdiene-3,17-dione
- 2,6-Dichloroindophenol + 9alpha-Hydroxy-4-androstene-3,17-dione <-> Reduced 2,6-dichlorophenolindophenol + 9alpha-Hydroxy-androst-1,4-diene-3,17-dione
- 2,6-Dichloroindophenol + Progesterone <-> 1-Dehydroprogesterone + Reduced 2,6-dichlorophenolindophenol
- 2,6-Dichloroindophenol + 5alpha-Pregnane-3,20-dione <-> Reduced 2,6-dichlorophenolindophenol + 5alpha-Pregn-1-ene-3,20-dione
- 2,6-Dichloroindophenol + 22,23-Bisnor-5alpha-cholanic acid-3-one <-> Reduced 2,6-dichlorophenolindophenol + 22,23-Bisnor-5alpha-1-cholenic acid-3-one
- 2,6-Dichloroindophenol + Cortisol <-> Reduced 2,6-dichlorophenolindophenol + 11beta,17,21-Trihydroxypregn-1,4-diene-3,20-dione
- 2,6-Dichloroindophenol + 4-Androstane-3,17-dione <-> Reduced 2,6-dichlorophenolindophenol + 1,4-Androstdiene-3,17-dione

EC 1.3.99.4, 3-oxosteroid 1-dehydrogenase (SABIO-RK enzyme)
Other names: 3-oxosteroid:acceptor Delta1-oxidoreductase; 3-oxosteroid Delta1-dehydrogenase; Delta1-dehydrogenase; 3-ketosteroid-1-en-dehydrogenase; 3-ketosteroid-Delta1-dehydrogenase; 1-ene-dehydrogenase; 3-oxosteroid:(2,6-dichlorphenolindophenol) Delta1-oxidoreductase; 4-en-3-oxosteroid:(acceptor)-1-en-oxido-reductase; Delta1-steroid reductase; 3-oxosteroid:(acceptor) Delta1-oxidoreductase
Class: Oxidoreductases > Acting on the CH-CH group of donors > With other acceptors